Reaction: H2O + 2-Phenylethylamine + Acceptor <-> NH3 + Phenylacetaldehyde + Reduced acceptor (SABIO-RK)
Pathways: Metabolic pathways; Phenylalanine metabolism
KEGG Reaction: R02612
MetaNetX Reaction: MNXR107615

Paracoccus denitrificans: methylamine dehydrogenase (amicyanin) (EC 1.4.9.1), Q8VUS7, Q8VUT0, qhnDH (Q8VUS8), Q8VUS7. Source: Chemical and kinetic reaction mechanisms of quinohemoprotein amine dehydrogenase from Paracoccus denitrificans (PMID 12974623).
  H2O + 2-Phenylethylamine + Acceptor => Phenylacetaldehyde + Reduced acceptor + NH3; rate law Michaelis-Menten; pH 7.5, 30 °C; concentration(2-Phenylethylamine) 0 to 0.0005 M, Kd(2-Phenylethylamine) 1e-06 M, kcat 16.2 ± 1 s^-1, concentration(unknown compound) 1e-06 M
Paracoccus denitrificans: methylamine dehydrogenase (amicyanin) (EC 1.4.9.1), Q8VUS7, Q8VUT0, qhnDH (Q8VUS8), qhnDH (Q8VUS8). Source: Chemical and kinetic reaction mechanisms of quinohemoprotein amine dehydrogenase from Paracoccus denitrificans (PMID 12974623).
  H2O + Acceptor + 2-Phenylethylamine => NH3 + Phenylacetaldehyde + Reduced acceptor; rate law Michaelis-Menten; pH 7.5, 30 °C; concentration(unknown compound) 1e-06 M, Kd(2-Phenylethylamine) 1e-06 M, concentration(2-Phenylethylamine) 0 to 0.0005 M, kcat 16.9 ± 1 s^-1
Paracoccus denitrificans: methylamine dehydrogenase (amicyanin) (EC 1.4.9.1), Q8VUS7, Q8VUT0, qhnDH (Q8VUS8), Q8VUT0. Source: Chemical and kinetic reaction mechanisms of quinohemoprotein amine dehydrogenase from Paracoccus denitrificans (PMID 12974623).
  H2O + 2-Phenylethylamine + Acceptor => NH3 + Reduced acceptor + Phenylacetaldehyde; pH 7.5, 30 °C; concentration(unknown compound) 1.6e-08 M, kcat 3.1 ± 0.2 s^-1, concentration(Acceptor) 0.0048 M
  2-Phenylethylamine + H2O + Acceptor => Phenylacetaldehyde + Reduced acceptor + NH3; pH 7.5, 30 °C; kcat 2.5 ± 0.1 s^-1, concentration(Acceptor) 0.0048 M, concentration(unknown compound) 1.6e-08 M